Newly Synthesized Pyrazolinone Chalcones as Anticancer Agents via Inhibiting the PI3K/Akt/ERK1/2 Signaling Pathway
Newly Synthesized Pyrazolinone Chalcones as Anticancer Agents via Inhibiting the PI3K/Akt/ERK1/2 Signaling Pathway. Ahmed A. Noser, et al. ACS Omega. 2022 Jul 26;7(29):25265-25277. PMC9330109, F1

Schematic diagram of the design strategy signaling pathways.
